Organism: Homo sapiens
Source: CORUM
Cell line: pregnancy serum
Purification: ion exchange chromatography
Reference: PMID 7539791

Subunits (2):
- PRG2 (proteoglycan 2, pro eosinophil major basic protein): Bone marrow proteoglycan; 2 copies
- PAPPA (pappalysin 1): Pappalysin-1; 2 copies

Complex: PAPPA-PRG2 complex
The serum levels of proMBP exceeds that of PAPP-A by several fold on a molar basis, and consequently, only a fraction of circulating proMBP is bound to PAPP-A. proMBP (MBP) is derived from a preproprotein of 222 amino acids.
Synonyms: PAPP-A-proMBP complex
Functions: female pregnancy
